TBC1D2 (Homo sapiens): relations recorded in Comparative Toxicogenomics Database
Gene-to-gene relations here were derived automatically, often by joining two papers through a shared chemical. They need not mean that one gene acts on the other.

TBC1D2 has its expression controlled by NOG [PMID 27188386].
TBC1D2 has its state changed by CXCL8 [PMID 25435355, 28238931]; HSPA1A [PMID 25435355, 31730894].
TBC1D2 is affected by (-)-epigallocatechin 3-gallate [PMID 22079256]; 2,3,7,8-tetrachlorodibenzodioxine [PMID 21570461, 22574217, 26377647]; 4-\{[(5,5,8,8-tetramethyl-5,6,7,8-tetrahydronaphthalen-2-yl)carbonyl]amino\}benzoic acid [PMID 16982809]; 8-Br-cAMP [PMID 20147733]; Arsenic [PMID 32525701]; CGP 52608 [PMID 28238834]; Lactic Acid [PMID 30851411]; N(alpha)-methyl-L-tryptophan [PMID 31054353]; Resveratrol [PMID 25888808]; Rosiglitazone [PMID 16982809]; acrolein [PMID 32845096]; aflatoxin B1 [PMID 27153756]; avobenzone [PMID 31016361]; benzo[a]pyrene [PMID 25435355, 27901495, 30157460]; benzo[a]pyrene diol epoxide I [PMID 19150397]; bisphenol A [PMID 27685785, 31601247, 32156529]; butanal [PMID 26079696]; cadmium atom [PMID 35301059]; calcitriol [PMID 21592394]; cisplatin [PMID 27392435]; copper(II) sulfate [PMID 19549813]; dioxygen [PMID 24236059]; dorsomorphin [PMID 27188386]; ethylparaben [PMID 37690743]; fulvestrant [PMID 31601247].
TBC1D2 is affected by glycidyl methacrylate [PMID 36641056]; ivermectin [PMID 32959892]; leflunomide [PMID 28988120]; methylisothiazolinone [PMID 31629900]; ozone [PMID 32845096]; phenylmercury acetate [PMID 26272509, 27188386]; potassium chromate [PMID 22079256]; progesterone [PMID 18037150]; propanal [PMID 26079696]; rotenone [PMID 29955902]; testosterone [PMID 21592394]; valproic acid [PMID 23179753, 26272509, 27188386, 29154799].
TBC1D2 is in a complex with RORA.